Nelfinavir
Homo sapiens, Comparative Toxicogenomics Database, MeSH D019888

Nelfinavir results in increased expression of protein:
- CCL2, CCL3, IL1B, IL6, TNF (PMID 17668557)
- ATF4 (PMID 22935518)
- HSPA5 (PMID 19106637)
- MAP1LC3B (PMID 20594311)
- MCL1 (PMID 20105315)
- SREBF1 (PMID 16940799)

Nelfinavir results in decreased activity of protein:
- CYP3A4, CYP3A5 (PMID 15523003)
- ABCB11 (PMID 20829430)
- ABCG2 (PMID 16041239)
- CDK2 (PMID 17283158)

Nelfinavir results in decreased expression of protein:
- ADIPOQ, LEP (PMID 17668557)
- CCND3, PCNA (PMID 19106637)
- FASN (PMID 21355074)

Nelfinavir results in increased expression of mRNA:
- ATF3, DDIT3, INHBE (PMID 22935518)
- CYP1A1 (PMID 9860486)

Nelfinavir results in increased activity of protein:
- CASP3, CASP7, CASP8 (PMID 20105315)

Nelfinavir results in increased expression of:
- ATF3, HSPA5 (PMID 21762082)

Nelfinavir affects the localization of protein:
- ATF6, SREBF1 (PMID 21355074)

Nelfinavir results in decreased cleavage of protein:
- ATF6, SREBF1 (PMID 21355074)

Nelfinavir results in decreased expression of protein alternative form:
- ATF6, SREBF1 (PMID 21355074)

Nelfinavir results in increased stability of protein:
- ATF6, SREBF1 (PMID 21355074)

Nelfinavir binds to protein:
- ALB (PMID 15814459)

Nelfinavir results in increased degradation of protein:
- CDC25A (PMID 17283158)

Nelfinavir results in increased phosphorylation of protein:
- EIF2A (PMID 19106637)

Nelfinavir results in decreased expression of mRNA:
- FASN (PMID 21355074)

Nelfinavir results in decreased phosphorylation of protein:
- RB1 (PMID 17283158)

Interactions in context:
- ABCB1 gene SNP affects the susceptibility to Nelfinavir (PMID 16041239)
- ABCB1 intron SNP affects the susceptibility to Nelfinavir (PMID 16041239)
- ABCB1 protein affects the transport of Nelfinavir (PMID 16041239)
- Nelfinavir inhibits the reaction [ABCB11 protein results in increased transport of Taurocholic Acid] (PMID 24014644)
- ABCC1 protein affects the transport of Nelfinavir (PMID 16041239)
- ABCC2 protein affects the transport of Nelfinavir (PMID 16041239)
- diphenyleneiodonium inhibits the reaction [Nelfinavir results in decreased expression of ADIPOQ protein] (PMID 17668557)
- Nelfinavir inhibits the reaction [MBTPS2 protein results in increased cleavage of and results in increased activity of ATF6 protein] (PMID 21355074)
- diphenyleneiodonium inhibits the reaction [Nelfinavir results in increased expression of CCL2 protein] (PMID 17668557)
- [Nelfinavir results in increased degradation of CDC25A protein] which results in decreased activity of CDK2 protein (PMID 17283158)
- Tamoxifen promotes the reaction [Nelfinavir results in increased expression of HSPA5 protein] (PMID 20594311)
- diphenyleneiodonium inhibits the reaction [Nelfinavir results in increased expression of IL6 protein] (PMID 17668557)
- Nelfinavir inhibits the reaction [Lipopolysaccharides results in increased expression of IL6 mRNA] (PMID 15388451)
- diphenyleneiodonium inhibits the reaction [Nelfinavir results in decreased expression of LEP protein] (PMID 17668557)
- Tamoxifen promotes the reaction [Nelfinavir results in increased expression of MAP1LC3B protein] (PMID 20594311)
- Nelfinavir inhibits the reaction [MBTPS2 protein results in increased cleavage of and results in increased activity of SREBF1 protein] (PMID 21355074)
- NR1I2 gene promotes the reaction [Rifampin results in increased metabolism of Nelfinavir] (PMID 18799805)
- Nelfinavir inhibits the reaction [Lipopolysaccharides results in increased secretion of TNF protein] (PMID 15388451)

Effects on cell and tissue processes:
- Nelfinavir results in decreased adipose tissue development, in Mesoderm, Stem Cells (PMID 11937496)
- [Nelfinavir inhibits the reaction [MBTPS2 protein results in increased cleavage of and results in increased activity of ATF6 protein]] which results in increased apoptotic process, in Adipose Tissue, Cell Line, Tumor (PMID 21355074)
- [Nelfinavir inhibits the reaction [MBTPS2 protein results in increased cleavage of and results in increased activity of SREBF1 protein]] which results in increased apoptotic process, in Adipose Tissue, Cell Line, Tumor (PMID 21355074)
- Nelfinavir results in increased apoptotic process, in HT29 Cells (PMID 16152758)
- Nelfinavir results in increased apoptotic process, in Adipose Tissue, Cell Line, Tumor (PMID 16940799)
- Nelfinavir results in increased apoptotic process, in Cell Line, Tumor (PMID 17283158)
- Nelfinavir results in increased apoptotic process, in HL-60 Cells (PMID 20105315)
- Nelfinavir results in increased apoptotic process, in Jurkat Cells (PMID 20105315)
- Nelfinavir results in increased apoptotic process, in B-Lymphocytes, Cell Line, Transformed (PMID 20105315)
- Nelfinavir results in increased apoptotic process, in Breast, Cell Line, Tumor (PMID 20594311)
- Nelfinavir results in increased apoptotic process, in Ovary, Cell Line, Tumor (PMID 19106637)
- [Sorafenib results in decreased expression of MCL1 protein] promotes the reaction [Nelfinavir results in increased apoptotic process], in Cell Line, Tumor (PMID 20105315)
- Tamoxifen promotes the reaction [Nelfinavir results in increased apoptotic process], in Breast, Cell Line, Tumor (PMID 20594311)
- Nelfinavir inhibits the reaction [[TGFB1 protein results in decreased autophagy] which affects collagen fibril organization], in Lung, Fibroblasts (PMID 28940894)
- Nelfinavir results in increased autophagy, in Breast, Cell Line, Tumor (PMID 20594311)
- Tamoxifen promotes the reaction [Nelfinavir results in increased autophagy], in Breast, Cell Line, Tumor (PMID 20594311)
- Nelfinavir results in decreased cell cycle, in Adipose Tissue, Cell Line, Tumor (PMID 16940799)
- Nelfinavir results in decreased cell cycle, in Cell Line, Tumor (PMID 17283158)
- Nelfinavir results in decreased cell cycle, in Ovary, Cell Line, Tumor (PMID 19106637)
- Nelfinavir results in increased cell death, in Ovary (PMID 19106637)
- Nelfinavir results in decreased cell population proliferation, in Adipose Tissue, Cell Line, Tumor (PMID 16940799)
- Nelfinavir results in decreased cell population proliferation, in Cell Line, Tumor (PMID 17283158)
- [Nelfinavir inhibits the reaction [MBTPS2 protein results in increased cleavage of and results in increased activity of ATF6 protein]] which results in decreased cellular response to unfolded protein, in Adipose Tissue, Cell Line, Tumor (PMID 21355074)
- [Nelfinavir inhibits the reaction [MBTPS2 protein results in increased cleavage of and results in increased activity of SREBF1 protein]] which results in decreased cellular response to unfolded protein, in Adipose Tissue, Cell Line, Tumor (PMID 21355074)
- Nelfinavir results in increased cellular response to unfolded protein, in Ovary, Cell Line, Tumor (PMID 19106637)
- Nelfinavir inhibits the reaction [TGFB1 protein results in increased positive regulation of myofibroblast differentiation], in Lung, Fibroblasts (PMID 28940894)
- Nelfinavir inhibits the reaction [TGFB1 protein results in increased positive regulation of myofibroblast differentiation], in Skin, Fibroblasts (PMID 28940894)
- Nelfinavir inhibits the reaction [TGFB1 protein results in increased positive regulation of myofibroblast differentiation], in Adipocytes (PMID 28940894)
- [Nelfinavir results in decreased transforming growth factor beta1 activation] which results in decreased positive regulation of myofibroblast differentiation, in Lung, Fibroblasts (PMID 28940894)
- [Nelfinavir results in decreased transforming growth factor beta1 activation] which results in decreased positive regulation of myofibroblast differentiation, in Skin, Fibroblasts (PMID 28940894)
- [Nelfinavir results in decreased transforming growth factor beta1 activation] which results in decreased positive regulation of myofibroblast differentiation, in Adipocytes (PMID 28940894)
- Nelfinavir results in increased response to oxidative stress, in Breast, Cell Line, Tumor (PMID 20594311)
- Nelfinavir results in decreased xenobiotic metabolic process, in Microsomes, Liver (PMID 11824416)
- [Nelfinavir results in decreased xenobiotic metabolic process] which results in decreased metabolism of Saquinavir, in Microsomes, Liver (PMID 11824416)
- [Rifampin results in increased xenobiotic metabolic process] which results in increased metabolism of Nelfinavir, in Microsomes, Liver (PMID 18799805)
